PHACTR3 (Homo sapiens): relations recorded in PhosphoSitePlus

PHACTR3 has its phosphorylation controlled by CDK5 [PMID 21487013].